Possible Homo sapiens genes, matched automatically to the figure's text: PDK1, TSC2, ULK1, ATG13, ATG101

Caption: Autophagy pathway. PI3K is activated by upstream proteins, converting PIP2 to PIP3. PIP3 can activate PDK1 and recruit Akt onto the membrane. Akt is activated by PDK1 and mTORC2, stimulating mTORC1, inhibiting ULK1 complex assembly, and preventing autophagy initiation. At low energy levels, AMPK can promote autophagy by inhibiting mTORC1
Paper: Enhancing the efficacy of sonodynamic therapy through modulation of autophagy☆. Meng-Ying Wang, et al. Ultrason Sonochem. 2025 Oct;121(NA). PMC12419034, F3
Pathway figure: Autophagy pathway
